Organism: Klebsiella variicola (strain 342) (Klebsiella pneumoniae)

Sub-pathway: glutathione from L-cysteine and L-glutamate
Step 1 of 2: Glutamate--cysteine ligase, gene gshA (KPK_1108), UniProt B5XVC3, EC 6.3.2.2
  L-cysteine + L-glutamate + ATP = gamma-L-glutamyl-L-cysteine + ADP + phosphate + H(+) [RHEA:13285]
  Evidence for the pathway: by sequence model

Pathway: glutathione biosynthesis (sulfur metabolism) in Klebsiella variicola (strain 342) (Klebsiella pneumoniae).
